ALDOC (Homo sapiens): relations recorded in Recon X
These relations were computed from reaction records, so a cited paper may support only one of the underlying steps.

ALDOC catalyses a step that follows the step catalysed by ABCD1 [PMID 1735445, 1988962, 2355017, 6361812, 7892212, 17039367 and 1 more]; ACAA1 [PMID 1679347, 1735445, 1988962, 2355017, 6361812, 7649996 and 11 more]; ACAT2 [PMID 1735445, 1988962, 2355017, 6361812, 7892212, 11108725]; ACOT2 [PMID 1735445, 1988962, 2355017, 6361812, 7892212, 10092594 and 1 more]; ACOT4 [PMID 1735445, 1988962, 2355017, 6361812, 7892212, 9153233 and 11 more]; ACOT8 [PMID 1121274, 1735445, 1988962, 2355017, 3746130, 6361812 and 15 more]; ACOX1 [PMID 1735445, 1988962, 2355017, 6361812, 7892212]; ACSL1 [PMID 1735445, 1988962, 2355017, 6361812, 7892212, 9784915 and 5 more]; ACSL3 [PMID 1735445, 1988962, 2355017, 6361812, 7892212, 9784915 and 5 more]; ACSL4 [PMID 1735445, 1988962, 2355017, 6361812, 7892212, 9784915 and 5 more]; ACSL5 [PMID 1735445, 1988962, 2355017, 6361812, 7892212, 9784915 and 5 more]; ALDH5A1 [PMID 4276999, 6765112, 11945275, 12626877]; ALDOB [PMID 2649152, 2996495, 4982047, 6284103, 6298387, 6765112 and 1 more]; BAAT [PMID 1735445, 1988962, 2355017, 6361812, 7892212, 9153233 and 11 more]; CFAP410 [PMID 340460, 2115809, 2923620, 2996495, 3338458, 6284103 and 10 more]; CRAT [PMID 1735445, 1988962, 2355017, 6361812, 7654220, 7829107 and 2 more]; CROT [PMID 2005, 1735445, 1988962, 2355017, 6361812, 7829107 and 5 more]; DHFR [PMID 6753936, 6815419, 8916913, 9693960, 11716357]; EHHADH [PMID 1735445, 1988962, 2355017, 6361812, 7892212]; GAPDH [PMID 3170585, 4982047, 6765112, 10714828, 12626877]; GAPDHS [PMID 4982047, 6765112, 10714828, 12626877, 21269272]; GNPAT [PMID 1735445, 1988962, 2355017, 6361812, 7892212, 9459311]; GPD1 [PMID 2996495, 6284103, 6298387, 6765112, 7772607, 11385633 and 1 more]; GPD2 [PMID 2996495, 6284103, 6298387, 6765112, 8549872, 11385633 and 1 more]; HSD17B4 [PMID 1735445, 1988962, 2355017, 6361812, 7892212].
ALDOC catalyses a step that follows the step catalysed by IDH1 [PMID 1735445, 1988962, 2355017, 6361812, 7892212]; IDH2 [PMID 1735445, 1988962, 2355017, 6361812, 7892212]; ITPA [PMID 1735445, 1988962, 2355017, 6361812, 7892212]; KHK [PMID 2996495, 4982047, 6284103, 6298387]; KIAA0319 [PMID 4276999, 6765112, 11945275, 12626877]; MARK1 [PMID 340460, 2115809, 2923620, 2996495, 3338458, 6284103 and 10 more]; PFKL [PMID 340460, 2115809, 2923620, 2960695, 2996495, 3338458 and 20 more]; PFKM [PMID 340460, 2115809, 2923620, 2960695, 2996495, 3338458 and 20 more]; PFKP [PMID 340460, 2115809, 2923620, 2960695, 2996495, 3338458 and 20 more]; PNPO [PMID 2198022, 2996495, 4052378, 4084320, 6284103, 6298387 and 4 more]; SCP2 [PMID 1735445, 1988962, 2355017, 6361812, 7892212, 10706581]; SLC27A2 [PMID 1735445, 1988962, 2355017, 6361812, 7892212, 9784915 and 5 more]; TALDO1 [PMID 6765112, 12626877]; TKT [PMID 4982047, 6765112, 8419340, 12626877]; TKTL2 [PMID 4982047, 6765112, 12626877].
ALDOC catalyses a step that precedes the step catalysed by ABCD1 [PMID 1735445, 1988962, 2355017, 6361812, 7892212, 17039367 and 1 more]; ACAA1 [PMID 1679347, 1735445, 1988962, 2355017, 3821403, 6361812 and 31 more]; ACOT2 [PMID 1735445, 1988962, 2355017, 6361812, 7892212, 10092594]; ACOT4 [PMID 1735445, 1988962, 2355017, 6361812, 7892212, 9153233 and 9 more]; ACOT8 [PMID 1121274, 1735445, 1988962, 2355017, 3746130, 6361812 and 13 more]; ACOX1 [PMID 1735445, 1988962, 2355017, 3821403, 6361812, 7876265 and 14 more]; ACOX3 [PMID 1679347, 1735445, 1988962, 2355017, 6361812, 7487879 and 5 more]; ACSL1 [PMID 1735445, 1988962, 2355017, 6361812, 7892212, 9784915 and 5 more]; ACSL3 [PMID 1735445, 1988962, 2355017, 6361812, 7892212, 9784915 and 5 more]; ACSL4 [PMID 1735445, 1988962, 2355017, 6361812, 7892212, 9784915 and 5 more]; ACSL5 [PMID 1735445, 1988962, 2355017, 6361812, 7892212, 9784915 and 5 more]; ALDH1A1 [PMID 2996495, 6284103, 6298387, 11434452]; ALDH1A2 [PMID 2996495, 6284103, 6298387, 11434452]; ALDH1A3 [PMID 2996495, 6284103, 6298387, 11434452]; ALDH3A1 [PMID 2996495, 6284103, 6298387, 11434452]; ALDH3A2 [PMID 2996495, 6284103, 6298387, 11434452]; ALDH3B1 [PMID 2996495, 6284103, 6298387, 11434452]; ALDH3B2 [PMID 2996495, 6284103, 6298387, 11434452]; ALDH7A1 [PMID 2996495, 6284103, 6298387, 11434452]; ALDH9A1 [PMID 2996495, 6284103, 6298387, 11434452]; ALDOB [PMID 2469152, 2996495, 4982047, 6284103, 6298387, 6765112 and 1 more]; ALPG [PMID 2996495, 3042787, 6284103, 6298387, 6765112, 12626877]; ALPI [PMID 2996495, 3042787, 6284103, 6298387, 6765112, 12626877]; ALPL [PMID 2996495, 3042787, 6284103, 6298387, 6765112, 12626877]; ALPP [PMID 2996495, 3042787, 6284103, 6298387, 6765112, 12626877].
ALDOC catalyses a step that precedes the step catalysed by BAAT [PMID 1735445, 1988962, 2355017, 6361812, 7892212, 9153233 and 11 more]; CFAP410 [PMID 340460, 2115809, 2923620, 2996495, 3338458, 6284103 and 10 more]; CRAT [PMID 1735445, 1988962, 2355017, 6361812, 7654220, 7829107 and 2 more]; CROT [PMID 2005, 1735445, 1988962, 2355017, 6361812, 7829107 and 5 more]; DHFR [PMID 6753936, 6815419, 8916913, 9693960, 11716357]; EHHADH [PMID 1679347, 1735445, 1988962, 2355017, 6361812, 7487879 and 5 more]; FBP2 [PMID 4982047, 6765112, 9678974, 12626877]; GAPDH [PMID 183598, 2793178, 3170585, 3355497, 4982047, 6696436 and 7 more]; GAPDHS [PMID 183598, 2793178, 3170585, 3355497, 4982047, 6696436 and 8 more]; GNPAT [PMID 2996495, 3355497, 4982047, 6284103, 6298387, 6696436 and 7 more]; GPD1 [PMID 2996495, 3355497, 3943520, 4982047, 6284103, 6298387 and 8 more]; HSD17B4 [PMID 1679347, 1735445, 1988962, 2355017, 3821403, 6361812 and 20 more]; IDH1 [PMID 1735445, 1988962, 2355017, 6361812, 7892212]; IDH2 [PMID 1735445, 1988962, 2355017, 6361812, 7892212]; ITPA [PMID 1735445, 1988962, 2355017, 6361812, 7892212]; MARK1 [PMID 340460, 2115809, 2923620, 2996495, 3338458, 6284103 and 10 more]; PFKL [PMID 340460, 2115809, 2923620, 2996495, 3338458, 6284103 and 10 more]; PFKM [PMID 340460, 2115809, 2923620, 2996495, 3338458, 6284103 and 10 more]; PFKP [PMID 340460, 2115809, 2923620, 2996495, 3338458, 6284103 and 10 more]; PNPO [PMID 2198022, 2996495, 4052378, 4084320, 6284103, 6298387 and 4 more]; SCP2 [PMID 1703300, 1735445, 1988962, 2355017, 6361812, 7892212 and 1 more]; SLC27A2 [PMID 1735445, 1988962, 2355017, 6361812, 7892212, 9784915 and 7 more]; TALDO1 [PMID 3355497, 4982047, 6696436, 6765112, 7717389, 8300619 and 8 more]; TKT [PMID 3355497, 6696436, 6765112, 7717389, 9357955, 12626877]; TKTL2 [PMID 6765112, 12626877].
ALDOC catalyses a step that precedes the step catalysed by TUBA8 [PMID 1735445, 1988962, 2355017, 3821403, 6361812, 7876265 and 14 more].
ALDOC controls consumption of (R)-carnitine [PMID 1735445, 1988962, 2355017, 6361812, 7892212]; D-Xylulose 1-phosphate [PMID 2996495, 6284103, 6298387]; D-glyceraldehyde; O-palmitoyl-L-carnitine [PMID 1735445, 1988962, 2355017, 6361812, 7892212]; coenzyme A(4-) [PMID 1735445, 1988962, 2355017, 6361812, 7892212]; glyceraldehyde 3-phosphate(2-) [PMID 6765112, 12626877]; glycerone phosphate(2-) [PMID 2996495, 4982047, 6284103, 6298387, 6765112, 12626877]; glycolaldehyde [PMID 2996495, 6284103, 6298387]; keto-D-fructose 1,6-bisphosphate [PMID 6765112, 12626877]; keto-D-fructose 1-phosphate; palmitoyl-CoA(4-) [PMID 1735445, 1988962, 2355017, 6361812, 7892212].
ALDOC controls production of (R)-carnitine [PMID 1735445, 1988962, 2355017, 6361812, 7892212]; D-Xylulose 1-phosphate [PMID 2996495, 6284103, 6298387]; D-glyceraldehyde [PMID 4982047]; O-palmitoyl-L-carnitine [PMID 1735445, 1988962, 2355017, 6361812, 7892212]; coenzyme A(4-) [PMID 1735445, 1988962, 2355017, 6361812, 7892212]; glyceraldehyde 3-phosphate(2-) [PMID 6765112, 12626877]; glycerone phosphate(2-) [PMID 2996495, 3355497, 4982047, 6284103, 6298387, 6696436 and 3 more]; glycolaldehyde [PMID 2996495, 6284103, 6298387]; keto-D-fructose 1,6-bisphosphate [PMID 6765112, 12626877]; keto-D-fructose 1-phosphate; palmitoyl-CoA(4-) [PMID 1735445, 1988962, 2355017, 6361812, 7892212].